Organism: Lactobacillus delbrueckii subsp. bulgaricus ATCC BAA-365
Source: RegPrecise 3
Regulator type: RNA regulatory element
Size: 6 genes in 3 operons
Method: comparative genomics reconstruction; positions are relative to the first gene's start codon

Regulated operons:
- metQ-metN-metP. Element: AAGTTATCTCGAAAA... at -330 (score 90.3). Genes: metQ (LBUL_0723): Methionine ABC transporter substrate-binding protein; metN (LBUL_0724): Methionine ABC transporter ATP-binding protein; metP (LBUL_0725): Methionine ABC transporter permease protein.
- rhc-metE. Element: GGGAAAAGCTCTGAA... at -375 (score 67.2). Genes: rhc (LBUL_1233): S-ribosylhomocysteine lyase (EC 4.4.1.21) / Autoinducer-2 production protein LuxS; metE (LBUL_1232): 5-methyltetrahydropteroyltriglutamate--homocysteine methyltransferase (EC 2.1.1.14).
- oppA. Element: AGCAAAGCTTAAGAA... at -426 (score 57). Genes: oppA (LBUL_0325): ABC-type oligopeptide transport system, periplasmic component.

Regulon: T-box(Met) regulon
Biological process: Amino acid metabolism
Effector: Met-tRNA
Regulator family: RF00230
Regulog: T-box(Met) - Lactobacillaceae
